MNXR190291: nicotine 6-hydroxylase

Reaction: AH2 (MNXM1105763) + (S)-6-hydroxynicotine (MNXM1791) = A (MNXM35) + (S)-nicotine (MNXM727560) + H2O (WATER)
Not balanced or not checked.
EC numbers: 1.5.99.4 (nicotine 6-hydroxylase)

The same reaction in each source database:
- Rhea 14769: (S)-nicotine + A + H2O = (S)-6-hydroxynicotine + AH2
